Slc18a2, solute carrier family 18 (vesicular monoamine), member 2 (Mus musculus)
============================================================

Lipid-related gene in the LIPID MAPS Proteome Database (LMP003004). Gene ID 214084. UniProt Q8BRU6.

Synonyms: 1110037L13Rik; 9330105E13; Vmat2
Alternate names: synaptic vesicular amine transporter; VAT2; monoamine transporter; vesicular amine transporter 2; solute carrier family 18 member 2; vesicular monoamine transporter 2
Map Location: 19 D3 19 54.64 cM
Function: Involved in the ATP-dependent vesicular transport of biogenic amine neurotransmitters. Pumps cytosolic monoamines including dopamine, norepinephrine, serotonin, and histamine into synaptic vesicles. Requisite for vesicular amine storage prior to secretion via exocytosis (By similarity). {ECO:0000250}.
Similarity: Belongs to the major facilitator superfamily. Vesicular transporter family. {ECO:0000305}.
Subcellular Location: Cytoplasmic vesicle membrane {ECO:0000250}; Multi-pass membrane protein {ECO:0000250}.
Subunit: Interacts with SLC6A3. {ECO:0000269 PubMed:19357284}.
KEGG pathways: Alcoholism; Amphetamine addiction; Cocaine addiction; Serotonergic synapse
GO function: amine transmembrane transporter activity (IEA); drug binding (IEA); drug transmembrane transporter activity (IEA); serotonin transmembrane transporter activity (IEA)
GO process: aging (IEA); cellular response to ammonium ion (IEA); cellular response to drug (IEA); death (IMP); endocytic recycling (IEA); glucose homeostasis (IEA); insulin secretion (IEA); locomotory behavior (IMP); negative regulation of neurotransmitter transport (IEA); neurotransmitter transport (IEA); post-embryonic development (IMP); response to amphetamine (IMP); response to cocaine (IEA); response to corticosterone (IEA); response to herbicide (IEA); response to starvation (IEA); response to toxic substance (IMP); response to zinc ion (IEA)
GO component: dense core granule (IEA); integral component of membrane (IEA); neuronal cell body (IEA); synaptic vesicle membrane (IEA); terminal bouton (IEA)
Domains: Major facilitator superfamily; Major facilitator superfamily domain; Multidrug resistance protein